Glycan: (Gal)6 (GalNAc)1 (GlcNAc)5 (Neu5Gc)1 (S)4
KEGG glycan G04600

Properties
Mass: 2837.6
Composition: (Gal)6 (GalNAc)1 (GlcNAc)5 (Neu5Gc)1 (S)4

Cross-references
CCSD
GlyTouCan: G98525PI
JCGGDB: JCGG-STR011076
